MNXR204830: reaction in the MetaNetX namespace

Reaction: 5-Fluorouridine (MNXM1560293) + H(+) (MNXM1) + ATP (MNXM3) = 5-Fluorouridine monophosphate (MNXM1560294) + ADP (MNXM40333)
Mass and charge balanced.

The same reaction in each source database:
- VMH FUDNPT: ATP + 5-Fluorouridine => ADP + 5-Fluorouridine monophosphate
